di-trans,poly-cis-Heptaprenyl diphosphate
KEGG compound C17436
Also called: ditrans,tetracis-Heptaprenyl diphosphate

Properties
* Formula: C35H60O7P2
* Exact mass: 654.3814
* Mol weight: 654.79

Reactions
* di-trans,poly-cis-Hexaprenyl diphosphate + Isopentenyl diphosphate <=> di-trans,poly-cis-Heptaprenyl diphosphate + Diphosphate (R08750, EC 2.5.1.-)
* di-trans,poly-cis-Heptaprenyl diphosphate + Isopentenyl diphosphate <=> di-trans,poly-cis-Octaprenyl diphosphate + Diphosphate (R08751, EC 2.5.1.-)

Classification
* Lipids > PR  Prenol lipids > PR03 Polyprenols > PR0303 Bactoprenol diphosphates

Cross-references
* PubChem: 96023786
* ChEBI: 81087
